Organism: Macrococcoides caseolyticum (strain JCSC5402) (Macrococcus caseolyticus)

Regulator: Arginine repressor, gene argR (MCCL_1165), UniProt B9E6Q4
  Location: Cytoplasm
  Function: Regulates arginine biosynthesis genes.

Sub-pathway: carbamoyl phosphate from bicarbonate
Step 1 of 1: Carbamoyl phosphate synthase large chain, gene carB (MCCL_0773), UniProt B9EB69, EC 6.3.4.16, 6.3.5.5
  hydrogencarbonate + L-glutamine + 2 ATP + H2O = carbamoyl phosphate + L-glutamate + 2 ADP + phosphate + 2 H(+) [RHEA:18633]
  hydrogencarbonate + NH4(+) + 2 ATP = carbamoyl phosphate + 2 ADP + phosphate + 2 H(+) [RHEA:18029]
  Cofactors: Mg(2+), Mn(2+)
  Function: Large subunit of the glutamine-dependent carbamoyl phosphate synthetase (CPSase). CPSase catalyzes the formation of carbamoyl phosphate from the ammonia moiety of glutamine, carbonate, and phosphate donated by ATP, constituting the first step of 2 biosynthetic pathways, one leading to arginine and/or urea and the other to pyrimidine nucleotides. The large subunit (synthetase) binds the substrates ammonia (free or transferred from glutamine from the small subunit), hydrogencarbonate and ATP and carries out an ATP-coupled ligase reaction, activating hydrogencarbonate by forming carboxy phosphate which reacts with ammonia to form carbamoyl phosphate.
  Evidence for the pathway: by sequence model

Sub-pathway: L-arginine from L-ornithine and carbamoyl phosphate
Step 3 of 3: Argininosuccinate lyase, gene argH (MCCL_0586), UniProt B9EAN2, EC 4.3.2.1
  2-(N(omega)-L-arginino)succinate = fumarate + L-arginine [RHEA:24020]
  Location: Cytoplasm
  Evidence for the pathway: by sequence model

Pathway: L-arginine biosynthesis (amino-acid biosynthesis) in Macrococcoides caseolyticum (strain JCSC5402) (Macrococcus caseolyticus).
